iML1515: Transport, Outer Membrane Porin (part 1 of 2)
Organism: Escherichia coli str. K-12 substr. MG1655
275 reactions and 8 genes.

- Meso-2,6-Diaminoheptanedioate [extracellular space] <=> Meso-2,6-Diaminoheptanedioate [periplasm]. Meso-2,6-Diaminoheptanedioate transport via diffusion (extracellular to periplasm), encoded by phoE [b0241] or ompF [b0929] or ompN [b1377] or ompC [b2215].
- 3-hydroxycinnamic acid [extracellular space] <=> 3-hydroxycinnamic acid [periplasm]. 3-hydroxycinnamic acid transport via diffusion (extracellular to periplasm), encoded by phoE [b0241] or ompF [b0929] or ompN [b1377] or ompC [b2215].
- 3-(3-hydroxy-phenyl)propionate [extracellular space] <=> 3-(3-hydroxy-phenyl)propionate [periplasm]. 3-(3-hydroxyphenyl)propionate transport via diffusion (extracellular to periplasm), encoded by ompF [b0929] or ompN [b1377] or ompC [b2215] or phoE [b0241].
- Acetate [extracellular space] <=> Acetate [periplasm]. Acetate transport via diffusion (extracellular to periplasm), encoded by phoE [b0241] or ompF [b0929] or ompN [b1377] or ompC [b2215].
- Acetaldehyde [extracellular space] <=> Acetaldehyde [periplasm]. Acetaldehyde transport via diffusion (extracellular to periplasm), encoded by phoE [b0241] or ompF [b0929] or ompN [b1377] or ompC [b2215].
- N-Acetyl-D-mannosamine [extracellular space] <=> N-Acetyl-D-mannosamine [periplasm]. N-acetyl-D-mannosamine transport via diffusion (extracellular to periplasm), encoded by ompC [b2215] or phoE [b0241] or ompF [b0929] or ompN [b1377].
- N-Acetylmuramate [extracellular space] => N-Acetylmuramate [periplasm]. N-acetylmuramate transport via diffusion (extracellular to periplasm), encoded by phoE [b0241] or ompF [b0929] or ompN [b1377] or ompC [b2215].
- L-Glutamate [extracellular space] <=> L-Glutamate [periplasm]. L-glutamate transport via diffusion (extracellular to periplasm), encoded by phoE [b0241] or ompF [b0929] or ompN [b1377] or ompC [b2215].
- Glycine [extracellular space] <=> Glycine [periplasm]. Glycine transport via diffusion (extracellular to periplasm), encoded by phoE [b0241] or ompF [b0929] or ompN [b1377] or ompC [b2215].
- D-Glyceraldehyde [extracellular space] <=> D-Glyceraldehyde [periplasm]. Glyceraldehyde transport via diffusion (extracellular to periplasm), encoded by phoE [b0241] or ompF [b0929] or ompN [b1377] or ompC [b2215].
- Glycine betaine [extracellular space] <=> Glycine betaine [periplasm]. Glycine betaine transport via diffusion (extracellular to periplasm), encoded by phoE [b0241] or ompF [b0929] or ompN [b1377] or ompC [b2215].
- Glycerol [extracellular space] <=> Glycerol [periplasm]. Glycerol transport via diffusion (extracellular to periplasm), encoded by phoE [b0241] or ompF [b0929] or ompN [b1377] or ompC [b2215].
- Glycerol 3-phosphate [extracellular space] <=> Glycerol 3-phosphate [periplasm]. Glycerol-3-phosphate transport via diffusion (extracellular to periplasm), encoded by phoE [b0241] or ompF [b0929] or ompN [b1377] or ompC [b2215].
- Glycolate [extracellular space] <=> Glycolate [periplasm]. Glycolate transport via diffusion (extracellular to periplasm), encoded by phoE [b0241] or ompF [b0929] or ompN [b1377] or ompC [b2215].
- GTP [extracellular space] <=> GTP [periplasm]. GTP transport via diffusion (extracellular to periplasm), encoded by ompN [b1377] or ompC [b2215] or phoE [b0241] or ompF [b0929].
- H+ [extracellular space] <=> H+ [periplasm]. Proton transport via diffusion (extracellular to periplasm), encoded by phoE [b0241] or ompF [b0929] or ompN [b1377] or ompC [b2215].
- Hydrogen [extracellular space] <=> Hydrogen [periplasm]. Hydrogen transport via diffusion (extracellular to periplasm), encoded by phoE [b0241] or ompF [b0929] or ompN [b1377] or ompC [b2215].
- H2O [extracellular space] <=> H2O [periplasm]. H2O transport via diffusion (extracellular to periplasm), encoded by ompL [b3875] or spontaneous or ompG [b1319] or ompA [b0957] or ompC [b2215] or phoE [b0241] or ompN [b1377] or ompF [b0929].
- 1,5-Diaminopentane [extracellular space] <=> 1,5-Diaminopentane [periplasm]. 1,5-Diaminopentane transport via diffusion (extracellular to periplasm), encoded by phoE [b0241] or ompF [b0929] or ompN [b1377] or ompC [b2215].
- (S)-Propane-1,2-diol [extracellular space] <=> (S)-Propane-1,2-diol [periplasm]. (S)-Propane-1,2-diol transport via diffusion (extracellular to periplasm), encoded by phoE [b0241] or ompF [b0929] or ompN [b1377] or ompC [b2215].
- 2-Dehydro-3-deoxy-D-gluconate [extracellular space] <=> 2-Dehydro-3-deoxy-D-gluconate [periplasm]. 2-dehydro-3-deoxy-D-gluconate transport via diffusion (extracellular to periplasm), encoded by phoE [b0241] or ompF [b0929] or ompN [b1377] or ompC [b2215].
- D-Galacturonate [extracellular space] <=> D-Galacturonate [periplasm]. D-galacturonate transport via diffusion (extracellular to periplasm), encoded by phoE [b0241] or ompF [b0929] or ompN [b1377] or ompC [b2215].
- D-Galactose [extracellular space] <=> D-Galactose [periplasm]. D-galactose transport via diffusion (extracellular to periplasm), encoded by phoE [b0241] or ompF [b0929] or ompN [b1377] or ompC [b2215].
- D-Galactarate [extracellular space] <=> D-Galactarate [periplasm]. D-galactarte transport via diffusion (extracellular to periplasm), encoded by phoE [b0241] or ompF [b0929] or ompN [b1377] or ompC [b2215].
- D-Galactonate [extracellular space] <=> D-Galactonate [periplasm]. D-galactonate transport via diffusion (extracellular to periplasm), encoded by phoE [b0241] or ompF [b0929] or ompN [b1377] or ompC [b2215].
- Galactitol [extracellular space] <=> Galactitol [periplasm]. Galactitol transport via diffusion (extracellular to periplasm), encoded by phoE [b0241] or ompF [b0929] or ompN [b1377] or ompC [b2215].
- D-Glucosamine [extracellular space] <=> D-Glucosamine [periplasm]. D-glucosamine transport via diffusion (extracellular to periplasm), encoded by phoE [b0241] or ompF [b0929] or ompN [b1377] or ompC [b2215].
- Gamma-butyrobetaine [extracellular space] <=> Gamma-butyrobetaine [periplasm]. Gamma-butyrobetaine transport via diffusion (extracellular to periplasm), encoded by phoE [b0241] or ompF [b0929] or ompN [b1377] or ompC [b2215].
- Indole [extracellular space] <=> Indole [periplasm]. Indole transport via diffusion (extracellular to periplasm), encoded by phoE [b0241] or ompF [b0929] or ompN [b1377] or ompC [b2215].
- L-Lactate [extracellular space] <=> L-Lactate [periplasm]. L-lactate transport via diffusion (extracellular to periplasm), encoded by ompF [b0929] or ompN [b1377] or ompC [b2215] or phoE [b0241].
- L-Histidine [extracellular space] <=> L-Histidine [periplasm]. L-histidine transport via diffusion (extracellular to periplasm), encoded by phoE [b0241] or ompF [b0929] or ompN [b1377] or ompC [b2215].
- Hexanoate (n-C6:0) [extracellular space] <=> Hexanoate (n-C6:0) [periplasm]. Hexanoate transport via diffusion (extracellular to periplasm), encoded by phoE [b0241] or ompF [b0929] or ompN [b1377] or ompC [b2215].
- Hypoxanthine [extracellular space] <=> Hypoxanthine [periplasm]. Hypoxanthine transport via diffusion (extracellular to periplasm), encoded by ompC [b2215] or phoE [b0241] or ompF [b0929] or ompN [b1377].
- L-Idonate [extracellular space] <=> L-Idonate [periplasm]. L-idonate transport via diffusion (extracellular to periplasm), encoded by phoE [b0241] or ompF [b0929] or ompN [b1377] or ompC [b2215].
- L-Isoleucine [extracellular space] <=> L-Isoleucine [periplasm]. L-isoleucine transport via diffusion (extracellular to periplasm), encoded by phoE [b0241] or ompF [b0929] or ompN [b1377] or ompC [b2215].
- Myo-Inositol [extracellular space] <=> Myo-Inositol [periplasm]. Inositol transport via diffusion (extracellular to periplasm), encoded by phoE [b0241] or ompF [b0929] or ompN [b1377] or ompC [b2215].
- Potassium [extracellular space] <=> Potassium [periplasm]. Potassium transport via diffusion (extracellular to periplasm), encoded by phoE [b0241] or ompF [b0929] or ompN [b1377] or ompC [b2215].
- D-Glucarate [extracellular space] <=> D-Glucarate [periplasm]. D-glucarate transport via diffusion (extracellular to periplasm), encoded by phoE [b0241] or ompF [b0929] or ompN [b1377] or ompC [b2215].
- D-Gluconate [extracellular space] <=> D-Gluconate [periplasm]. D-gluconate transport via diffusion (extracellular to periplasm), encoded by phoE [b0241] or ompF [b0929] or ompN [b1377] or ompC [b2215].
- D-Glucuronate [extracellular space] <=> D-Glucuronate [periplasm]. D-glucuronat transport via diffusion (extracellular to periplasm), encoded by phoE [b0241] or ompF [b0929] or ompN [b1377] or ompC [b2215].
- L-Glutamine [extracellular space] <=> L-Glutamine [periplasm]. L-glutamine transport via diffusion (extracellular to periplasm), encoded by ompF [b0929] or ompN [b1377] or ompC [b2215] or phoE [b0241].
- O2 [extracellular space] <=> O2 [periplasm]. Oxygen transport via diffusion (extracellular to periplasm), encoded by phoE [b0241] or ompF [b0929] or ompN [b1377] or ompC [b2215].
- Octanoate (n-C8:0) [extracellular space] <=> Octanoate (n-C8:0) [periplasm]. Octanoate transport via diffusion (extracellular to periplasm), encoded by phoE [b0241] or ompF [b0929] or ompN [b1377] or ompC [b2215].
- D-Lactate [extracellular space] <=> D-Lactate [periplasm]. D-lactate transport via diffusion (extracellular to periplasm), encoded by phoE [b0241] or ompF [b0929] or ompN [b1377] or ompC [b2215].
- Ornithine [extracellular space] <=> Ornithine [periplasm]. Ornithine transport via diffusion (extracellular to periplasm), encoded by phoE [b0241] or ompF [b0929] or ompN [b1377] or ompC [b2215].
- Fructoselysine [extracellular space] <=> Fructoselysine [periplasm]. Fructoselysine transporter via diffusion (extracellular), encoded by phoE [b0241] or ompF [b0929] or ompN [b1377] or ompC [b2215].
- L-Aspartate [extracellular space] <=> L-Aspartate [periplasm]. L-aspartate transport via diffusion (extracellular to periplasm), encoded by phoE [b0241] or ompF [b0929] or ompN [b1377] or ompC [b2215].
- L-Phenylalanine [extracellular space] <=> L-Phenylalanine [periplasm]. L-phenylalanine transport via diffusion (extracellular to periplasm), encoded by phoE [b0241] or ompF [b0929] or ompN [b1377] or ompC [b2215].
- Phosphate [extracellular space] <=> Phosphate [periplasm]. Phosphate transport via diffusion (extracellular to periplasm), encoded by phoE [b0241] or ompF [b0929] or ompN [b1377] or ompC [b2215].
- L-Rhamnose [extracellular space] <=> L-Rhamnose [periplasm]. L-rhamnose transport via diffusion (extracellular to periplasm), encoded by phoE [b0241] or ompC [b2215] or ompF [b0929] or ompN [b1377].
- Lactose [extracellular space] <=> Lactose [periplasm]. Lactose transport via diffusion (extracellular to periplasm), encoded by phoE [b0241] or ompF [b0929] or ompN [b1377] or ompC [b2215].
- L-Leucine [extracellular space] <=> L-Leucine [periplasm]. L-leucine transport via diffusion (extracellular to periplasm), encoded by phoE [b0241] or ompF [b0929] or ompN [b1377] or ompC [b2215].
- L-Lysine [extracellular space] <=> L-Lysine [periplasm]. L-lysine transport via diffusion (extracellular to periplasm), encoded by phoE [b0241] or ompF [b0929] or ompN [b1377] or ompC [b2215].
- L-Lyxose [extracellular space] <=> L-Lyxose [periplasm]. L-Lyxose transport via diffusion (extracellular to periplasm), encoded by phoE [b0241] or ompF [b0929] or ompN [b1377] or ompC [b2215].
- D-Mannose [extracellular space] <=> D-Mannose [periplasm]. D-mannose transport via diffusion (extracellular to periplasm), encoded by phoE [b0241] or ompF [b0929] or ompN [b1377] or ompC [b2215].
- D-Mannose 6-phosphate [extracellular space] <=> D-Mannose 6-phosphate [periplasm]. Mannose 6-phosphate transport via diffusion (extracellular to periplasm), encoded by ompC [b2215] or phoE [b0241] or ompF [b0929] or ompN [b1377].
- Melibiose [extracellular space] <=> Melibiose [periplasm]. Melibiose transport via diffusion (extracellular to periplasm), encoded by phoE [b0241] or ompF [b0929] or ompN [b1377] or ompC [b2215].
- Dimethyl sulfoxide [extracellular space] <=> Dimethyl sulfoxide [periplasm]. Dimethyl sulfoxide transport via diffusion (extracellular to periplasm), encoded by phoE [b0241] or ompF [b0929] or ompN [b1377] or ompC [b2215].
- D-Fructose [extracellular space] <=> D-Fructose [periplasm]. D-fructose transport via diffusion (extracellular to periplasm), encoded by phoE [b0241] or ompF [b0929] or ompN [b1377] or ompC [b2215].
- L-Fucose [extracellular space] <=> L-Fucose [periplasm]. L-fucose transport via diffusion (extracellular to periplasm), encoded by phoE [b0241] or ompF [b0929] or ompN [b1377] or ompC [b2215].
- Fumarate [extracellular space] <=> Fumarate [periplasm]. Fumarate transport via diffusion (extracellular to periplasm), encoded by phoE [b0241] or ompF [b0929] or ompN [b1377] or ompC [b2215].
- Fe2+ [extracellular space] <=> Fe2+ [periplasm]. Iron (II) transport via diffusion (extracellular to periplasm), encoded by ompN [b1377] or ompC [b2215] or phoE [b0241] or ompF [b0929].
- NMN [extracellular space] <=> NMN [periplasm]. NMN transport via diffusion (extracellular to periplasm), encoded by phoE [b0241] or ompF [b0929] or ompN [b1377] or ompC [b2215].
- Nitrite [extracellular space] <=> Nitrite [periplasm]. Nitrite transport via diffusion (extracellular to periplasm), encoded by phoE [b0241] or ompF [b0929] or ompN [b1377] or ompC [b2215].
- 2',3'-Cyclic AMP [extracellular space] <=> 2',3'-Cyclic AMP [periplasm]. 23cAMP transport via diffusion (extracellular to periplasm), encoded by phoE [b0241] or ompF [b0929] or ompN [b1377] or ompC [b2215].
- 2',3'-Cyclic CMP [extracellular space] <=> 2',3'-Cyclic CMP [periplasm]. 23cCMP transport via diffusion (extracellular to periplasm), encoded by phoE [b0241] or ompF [b0929] or ompN [b1377] or ompC [b2215].
- 2',3'-Cyclic UMP [extracellular space] <=> 2',3'-Cyclic UMP [periplasm]. 23cUMP transport via diffusion (extracellular to periplasm), encoded by phoE [b0241] or ompF [b0929] or ompN [b1377] or ompC [b2215].
- 2',3'-Cyclic GMP [extracellular space] <=> 2',3'-Cyclic GMP [periplasm]. 23cGMP transport via diffusion (extracellular to periplasm), encoded by phoE [b0241] or ompF [b0929] or ompN [b1377] or ompC [b2215].
- 3 AMP [extracellular space] <=> 3 AMP [periplasm]. 3AMP transport via diffusion (extracellular to periplasm), encoded by phoE [b0241] or ompF [b0929] or ompN [b1377] or ompC [b2215].
- 3 CMP [extracellular space] <=> 3 CMP [periplasm]. 3CMP transport via diffusion (extracellular to periplasm), encoded by phoE [b0241] or ompF [b0929] or ompN [b1377] or ompC [b2215].
- GDP [extracellular space] <=> GDP [periplasm]. GDP transport via diffusion (extracellular to periplasm), encoded by ompF [b0929] or ompN [b1377] or ompC [b2215] or phoE [b0241].
- Trimethylamine [extracellular space] <=> Trimethylamine [periplasm]. Trimethylamine transport via diffusion (extracellular to periplasm), encoded by phoE [b0241] or ompF [b0929] or ompN [b1377] or ompC [b2215].
- Trimethylamine N-oxide [extracellular space] <=> Trimethylamine N-oxide [periplasm]. Trimethylamine N-oxide transport via diffusion (extracellular to periplasm), encoded by phoE [b0241] or ompF [b0929] or ompN [b1377] or ompC [b2215].
- Trehalose [extracellular space] <=> Trehalose [periplasm]. Trehalose transport via diffusion (extracellular to periplasm), encoded by phoE [b0241] or ompF [b0929] or ompN [b1377] or ompC [b2215].
- L-Tryptophan [extracellular space] <=> L-Tryptophan [periplasm]. L-tryptophan transport via diffusion (extracellular to periplasm), encoded by phoE [b0241] or ompF [b0929] or ompN [b1377] or ompC [b2215].
- (R)-Pantothenate [extracellular space] <=> (R)-Pantothenate [periplasm]. Pantothenate transport via diffusion (extracellular to periplasm), encoded by phoE [b0241] or ompF [b0929] or ompN [b1377] or ompC [b2215].
- Thiosulfate [extracellular space] <=> Thiosulfate [periplasm]. Thiosulfate transport via diffusion (extracellular to periplasm), encoded by phoE [b0241] or ompF [b0929] or ompN [b1377] or ompC [b2215].
- L-Tyrosine [extracellular space] <=> L-Tyrosine [periplasm]. L-tyrosine transport via diffusion (extracellular to periplasm), encoded by phoE [b0241] or ompF [b0929] or ompN [b1377] or ompC [b2215].
- Uracil [extracellular space] <=> Uracil [periplasm]. Uracil transport via diffusion (extracellular to periplasm), encoded by phoE [b0241] or ompF [b0929] or ompN [b1377] or ompC [b2215].
- Urea [extracellular space] <=> Urea [periplasm]. Urea transport via diffusion (extracellular to periplasm), encoded by phoE [b0241] or ompF [b0929] or ompN [b1377] or ompC [b2215].
- Ethanesulfonate [extracellular space] <=> Ethanesulfonate [periplasm]. Ethanesulfonate transport via diffusion (extracellular to periplasm), encoded by phoE [b0241] or ompF [b0929] or ompN [b1377] or ompC [b2215].
- Butanesulfonate [extracellular space] <=> Butanesulfonate [periplasm]. Butanesulfonate transport via diffusion (extracellular to periplasm), encoded by phoE [b0241] or ompF [b0929] or ompN [b1377] or ompC [b2215].
- Lipoate [extracellular space] <=> Lipoate [periplasm]. Lipoate transport via diffusion (extracellular to periplasm), encoded by ompN [b1377] or ompC [b2215] or ompF [b0929] or phoE [b0241].
- L-Valine [extracellular space] <=> L-Valine [periplasm]. L-valine transport via diffusion (extracellular to periplasm), encoded by phoE [b0241] or ompF [b0929] or ompN [b1377] or ompC [b2215].
- Xanthine [extracellular space] <=> Xanthine [periplasm]. Xanthine transport via diffusion (extracellular to periplasm), encoded by phoE [b0241] or ompF [b0929] or ompN [b1377] or ompC [b2215].
- D-Xylose [extracellular space] <=> D-Xylose [periplasm]. D-xylose transport via diffusion (extracellular to periplasm), encoded by phoE [b0241] or ompF [b0929] or ompN [b1377] or ompC [b2215].
- Phenylpropanoate [extracellular space] <=> Phenylpropanoate [periplasm]. 3-phenylpropionate transport via diffusion (extracellular to periplasm), encoded by phoE [b0241] or ompF [b0929] or ompN [b1377] or ompC [b2215].
- 4-Aminobutanoate [extracellular space] <=> 4-Aminobutanoate [periplasm]. 4-aminobutyrate transport via diffusion (extracellular to periplasm), encoded by phoE [b0241] or ompF [b0929] or ompN [b1377] or ompC [b2215].
- Phosphonate [extracellular space] <=> Phosphonate [periplasm]. Phosphonate transport via diffusion (extracellular to periplasm), encoded by phoE [b0241] or ompF [b0929] or ompN [b1377] or ompC [b2215].
- Beta D-Galactose [extracellular space] <=> Beta D-Galactose [periplasm]. Beta D-galactose transport via diffusion (extracellular to periplasm), encoded by ompC [b2215] or phoE [b0241] or ompF [b0929] or ompN [b1377].
- Putrescine [extracellular space] <=> Putrescine [periplasm]. Putrescine transport via diffusion (extracellular to periplasm), encoded by phoE [b0241] or ompF [b0929] or ompN [b1377] or ompC [b2215].
- Pyruvate [extracellular space] <=> Pyruvate [periplasm]. Pyruvate transport via diffusion (extracellular to periplasm), encoded by phoE [b0241] or ompF [b0929] or ompN [b1377] or ompC [b2215].
- Sulfoacetate [extracellular space] <=> Sulfoacetate [periplasm]. Sulfoaceate transport via diffusion (extracellular to periplasm), encoded by ompN [b1377] or ompC [b2215] or phoE [b0241] or ompF [b0929].
- D-Serine [extracellular space] <=> D-Serine [periplasm]. D-serine transport via diffusion (extracellular to periplasm), encoded by phoE [b0241] or ompF [b0929] or ompN [b1377] or ompC [b2215].
- L-Serine [extracellular space] <=> L-Serine [periplasm]. L-serine transport via diffusion (extracellular to periplasm), encoded by phoE [b0241] or ompF [b0929] or ompN [b1377] or ompC [b2215].
- Nitric oxide [extracellular space] <=> Nitric oxide [periplasm]. Nitric oxide transport via diffusion (extracellular to periplasm), encoded by phoE [b0241] or ompF [b0929] or ompN [b1377] or ompC [b2215].
- Nitrous oxide [extracellular space] <=> Nitrous oxide [periplasm]. Nitrious oxide transport via diffusion (extracellular to periplasm), encoded by phoE [b0241] or ompF [b0929] or ompN [b1377] or ompC [b2215].
- Phenethylamine [extracellular space] <=> Phenethylamine [periplasm]. Phenethylamine transport via diffusion (extracellular to periplasm), encoded by phoE [b0241] or ompF [b0929] or ompN [b1377] or ompC [b2215].
- Phenylacetaldehyde [extracellular space] <=> Phenylacetaldehyde [periplasm]. Phenethylacetaldehyde transport via diffusion (extracellular to periplasm), encoded by phoE [b0241] or ompF [b0929] or ompN [b1377] or ompC [b2215].
- N-Acetyl-D-galactosamine 1-phosphate [extracellular space] <=> N-Acetyl-D-galactosamine 1-phosphate [periplasm]. N-acetyl-D-galactosamine 1-phosphate transport via diffusion (extracellular to periplasm), encoded by phoE [b0241] or ompF [b0929] or ompN [b1377] or ompC [b2215].
- N-Acetyl-D-galactosamine [extracellular space] <=> N-Acetyl-D-galactosamine [periplasm]. N-acetyl-D-galactosamine transport via diffusion (extracellular to periplasm), encoded by phoE [b0241] or ompF [b0929] or ompN [b1377] or ompC [b2215].
- D-Glucuronate 1-phosphate [extracellular space] <=> D-Glucuronate 1-phosphate [periplasm]. D-glucuronate 1-phosphate transport via diffusion (extracellular to periplasm), encoded by phoE [b0241] or ompF [b0929] or ompN [b1377] or ompC [b2215].
- UDP-D-glucuronate [extracellular space] <=> UDP-D-glucuronate [periplasm]. UDP-D-glucuronate transport via diffusion (extracellular to periplasm), encoded by phoE [b0241] or ompF [b0929] or ompN [b1377] or ompC [b2215].
- Isethionic acid [extracellular space] <=> Isethionic acid [periplasm]. Isethionate transport via diffusion (extracellular to periplasm), encoded by phoE [b0241] or ompF [b0929] or ompN [b1377] or ompC [b2215].
- UDPglucose [extracellular space] <=> UDPglucose [periplasm]. UDPglucose transport via diffusion (extracellular to periplasm), encoded by phoE [b0241] or ompF [b0929] or ompN [b1377] or ompC [b2215].
- UDPgalactose [extracellular space] <=> UDPgalactose [periplasm]. UDPgalactose transport via diffusion (extracellular to periplasm), encoded by ompF [b0929] or ompN [b1377] or ompC [b2215] or phoE [b0241].
- N-Acetyl-D-glucosamine 1-phosphate [extracellular space] <=> N-Acetyl-D-glucosamine 1-phosphate [periplasm]. N-acetyl-D-glucosamine 1-phosphate transport via diffusion (extracellular to periplasm), encoded by phoE [b0241] or ompF [b0929] or ompN [b1377] or ompC [b2215].
- UDP-N-acetyl-D-glucosamine [extracellular space] <=> UDP-N-acetyl-D-glucosamine [periplasm]. UDP-N-acetyl-D-glucosamine transport via diffusion (extracellular to periplasm), encoded by phoE [b0241] or ompF [b0929] or ompN [b1377] or ompC [b2215].
- UDP-N-acetyl-D-galactosamine [extracellular space] <=> UDP-N-acetyl-D-galactosamine [periplasm]. UDP-N-acetyl-D-galactosamine transport via diffusion (extracellular to periplasm), encoded by phoE [b0241] or ompF [b0929] or ompN [b1377] or ompC [b2215].
- Hydrogen cyanide [extracellular space] <=> Hydrogen cyanide [periplasm]. Cyanide transport via diffusion (extracellular to periplasm), encoded by phoE [b0241] or ompF [b0929] or ompN [b1377] or ompC [b2215].
- Sulfite [extracellular space] <=> Sulfite [periplasm]. Sulfite transport via diffusion (extracellular to periplasm), encoded by phoE [b0241] or ompF [b0929] or ompN [b1377] or ompC [b2215].
- Thiocyanate [extracellular space] <=> Thiocyanate [periplasm]. Thiocyanate transport via diffusion (extracellular to periplasm), encoded by phoE [b0241] or ompF [b0929] or ompN [b1377] or ompC [b2215].
- L-Methionine Sulfoxide [extracellular space] <=> L-Methionine Sulfoxide [periplasm]. L-methionine S-oxide diffusion (extracellular), encoded by phoE [b0241] or ompF [b0929] or ompN [b1377] or ompC [b2215].
- L-methionine-R-sulfoxide [extracellular space] <=> L-methionine-R-sulfoxide [periplasm]. L-methionine R-oxide diffusion (extracellular), encoded by phoE [b0241] or ompF [b0929] or ompN [b1377] or ompC [b2215].
- 3 UMP [extracellular space] <=> 3 UMP [periplasm]. 3UMP transport via diffusion (extracellular to periplasm), encoded by phoE [b0241] or ompF [b0929] or ompN [b1377] or ompC [b2215].
- Methanesulfonate [extracellular space] <=> Methanesulfonate [periplasm]. Methanesulfonate transport via diffusion (extracellular to periplasm), encoded by phoE [b0241] or ompF [b0929] or ompN [b1377] or ompC [b2215].
- Guanosine 3 phosphate [extracellular space] <=> Guanosine 3 phosphate [periplasm]. 3GMP transport via diffusion (extracellular to periplasm), encoded by phoE [b0241] or ompF [b0929] or ompN [b1377] or ompC [b2215].
- Sulfate [extracellular space] <=> Sulfate [periplasm]. Sulfate transport via diffusion (extracellular to periplasm), encoded by phoE [b0241] or ompF [b0929] or ompN [b1377] or ompC [b2215].
- Dopamine [extracellular space] <=> Dopamine [periplasm]. Dopamine transport via diffusion (extracellular to periplasm), encoded by phoE [b0241] or ompF [b0929] or ompN [b1377] or ompC [b2215].
- 4-Hydroxyphenylacetaldehyde [extracellular space] <=> 4-Hydroxyphenylacetaldehyde [periplasm]. 4-hydroxyphenylacetaldehyde transport via diffusion (extracellular to periplasm), encoded by phoE [b0241] or ompF [b0929] or ompN [b1377] or ompC [b2215].
- Spermidine [extracellular space] <=> Spermidine [periplasm]. Spermidine transport via diffusion (extracellular to periplasm), encoded by ompC [b2215] or phoE [b0241] or ompF [b0929] or ompN [b1377].
- Ethanolamine [extracellular space] <=> Ethanolamine [periplasm]. Ethanolamine transport via diffusion (extracellular), encoded by phoE [b0241] or ompF [b0929] or ompN [b1377] or ompC [b2215].
- Glycerophosphoserine [extracellular space] <=> Glycerophosphoserine [periplasm]. Glycerophosphserine transport via diffusion (extracellular to periplasm), encoded by phoE [b0241] or ompF [b0929] or ompN [b1377] or ompC [b2215].
- Succinate [extracellular space] <=> Succinate [periplasm]. Succinate transport via diffusion (extracellular to periplasm), encoded by phoE [b0241] or ompF [b0929] or ompN [b1377] or ompC [b2215].
- Sucrose [extracellular space] <=> Sucrose [periplasm]. Sucrose transport transport via diffusion (extracellular to periplasm), encoded by phoE [b0241] or ompF [b0929] or ompN [b1377] or ompC [b2215].
- Glycerol 2-phosphate [extracellular space] <=> Glycerol 2-phosphate [periplasm]. Glycerol-2-phosphate transport via diffusion (extracellular to periplasm), encoded by phoE [b0241] or ompF [b0929] or ompN [b1377] or ompC [b2215].
- O-Phospho-L-serine [extracellular space] <=> O-Phospho-L-serine [periplasm]. Phospho-L-serine transport via diffusion (extracellular to periplasm), encoded by phoE [b0241] or ompF [b0929] or ompN [b1377] or ompC [b2215].
- L-tartrate [extracellular space] <=> L-tartrate [periplasm]. Tartrate transport via diffusion (extracellular to periplasm), encoded by phoE [b0241] or ompF [b0929] or ompN [b1377] or ompC [b2215].
- Alpha-D-Ribose 5-phosphate [extracellular space] <=> Alpha-D-Ribose 5-phosphate [periplasm]. Ribose 5-phosphate transport via diffusion (extracellular to periplasm), encoded by phoE [b0241] or ompF [b0929] or ompN [b1377] or ompC [b2215].
- L-Threonine O-3-phosphate [extracellular space] <=> L-Threonine O-3-phosphate [periplasm]. Phospho-L-threonine transport via diffusion (extracellular to periplasm), encoded by phoE [b0241] or ompF [b0929] or ompN [b1377] or ompC [b2215].
- Phosphotyrosine [extracellular space] <=> Phosphotyrosine [periplasm]. Phopho-L-tyrosine transport via diffusion (extracellular to periplasm), encoded by phoE [b0241] or ompF [b0929] or ompN [b1377] or ompC [b2215].
- Taurine [extracellular space] <=> Taurine [periplasm]. Taurine transport via diffusion (extracellular to periplasm), encoded by phoE [b0241] or ompF [b0929] or ompN [b1377] or ompC [b2215].
- L-Threonine [extracellular space] <=> L-Threonine [periplasm]. L-threonine transport via diffusion (extracellular to periplasm), encoded by phoE [b0241] or ompF [b0929] or ompN [b1377] or ompC [b2215].
- Thymidine [extracellular space] <=> Thymidine [periplasm]. Thymidine transport via diffusion (extracellular to periplasm), encoded by phoE [b0241] or ompF [b0929] or ompN [b1377] or ompC [b2215].
- Citrate [extracellular space] <=> Citrate [periplasm]. Citrate transport via diffusion (extracellular to periplasm), encoded by phoE [b0241] or ompF [b0929] or ompN [b1377] or ompC [b2215].
- N-Acetyl-D-glucosamine [extracellular space] <=> N-Acetyl-D-glucosamine [periplasm]. N-Acetyl-D-glucosamine transport via diffusion (extracellular to periplasm), encoded by phoE [b0241] or ompF [b0929] or ompN [b1377] or ompC [b2215].
- D-Methionine [extracellular space] <=> D-Methionine [periplasm]. D-methionine transport via diffusion (extracellular to periplasm), encoded by phoE [b0241] or ompF [b0929] or ompN [b1377] or ompC [b2215].